Type: protein
Organism: Homo sapiens

Targets:
- [this protein] down-regulates the activity of MVD by binding. PMID 12646231
- [this protein] is a component of TIM23 complex (complex). PMID 32074073
- [this protein] up-regulates the activity of iron-sulfur cluster (small molecule) by relocalization. PMID 27714045

Regulator: HSPA9
Identifier: P38646
Protein name: Stress-70 protein, mitochondrial